Curated chemical-gene interactions, Comparative Toxicogenomics Database
Organism: organism not stated

The compound results in increased activity of protein:
- PPARA, PPARG (PMID 10799317)

Interactions in context:
- the compound binds to and results in decreased activity of PPARA protein (PMID 12676649)
- the compound binds to and results in increased activity of PPARA protein (PMID 11712408, 12808885)
- the compound binds to and results in decreased activity of PPARG protein (PMID 12676649)
- the compound binds to and results in increased activity of PPARG protein (PMID 11712408, 12808885)

Compound: 5-((2,4-dioxo-5-thiazolidinyl)methyl)-2-methoxy-N-((4-(trifluoromethyl)phenyl)methyl)benzamide (MeSH C116017)
